Synthetic metabolic pathways of flavonoids (on the left) and melanins (on the right)
Flavonoids and Melanins: A Common Strategy across Two Kingdoms. Giorgia Carletti, et al. Int J Biol Sci. 2014;10(10):1159-1170. PMC4261200, F2

Synthetic metabolic pathways of flavonoids (on the left) and melanins (on the right). The synthesis of two antioxidant compounds starts from the same precursor (phenylalanine). Then, phenylalanine origins different molecules with the same biological functions. Flavonoid pathway are more branches compared to melanin synthesis, it has more enzymes and more than 9000 molecules are involved. Enzymes are reported with the following letter code: PAL, phenylalanine ammonia lyase; C4H, cinnamate 4-hydroxylase; 4CL, coumarate:CoA ligase; CHS, chalcone synthase; CHI, chalcone isomerase; F3H, flavanone 3b-hydroxylase; DFR, dihydroflavonol reductase; ANS, anthocyanidin synthase; ANR, anthocyanidin reduttase; LAR, leucoanthocyanidin reduttase; UFGT, UDP-glucose flavonol-0-glucosyl transferase; PH, Phenylalanine hydroxylase; TYR, tyrosinase; TRYP1, tyrosinase-related protein 1; DCT, dopachrometautomerase; DOPA, L-3,4- dihydroxyphenylalanine; DHI, 5,6-dihydroxyindole; DHICA, indole-5,6-quinone carboxylic acid. In capital letters are reported theseven and the two main classes of flavonoids and melanins, respectively.

Text mining of the figure suggests these Mus musculus genes: Dct, Dh, Lar, Tyrp1
